Organism: Xylella fastidiosa (strain 9a5c)

Sub-pathway: iminoaspartate from L-aspartate (oxidase route)
Step 1 of 1: L-aspartate oxidase, gene nadB (XF_1924), UniProt Q9PC57, EC 1.4.3.16
  L-aspartate + O2 => iminosuccinate + H2O2 [RHEA:25876]
  Cofactors: FAD
  Location: Cytoplasm
  Function: Catalyzes the oxidation of L-aspartate to iminoaspartate, the first step in the de novo biosynthesis of NAD(+).
  Evidence for the pathway: by similarity

Sub-pathway: nicotinate D-ribonucleotide from nicotinate
Step 1 of 1: Nicotinate phosphoribosyltransferase, gene pncB (XF_1097), UniProt Q9PED1, EC 6.3.4.21
  5-phospho-alpha-D-ribose 1-diphosphate + nicotinate + ATP + H2O = nicotinate beta-D-ribonucleotide + ADP + phosphate + diphosphate [RHEA:36163]
  Evidence for the pathway: by sequence model

Sub-pathway: deamido-NAD(+) from nicotinate D-ribonucleotide
Step 1 of 1: Probable nicotinate-nucleotide adenylyltransferase, gene nadD (XF_2179), UniProt Q9PBG5, EC 2.7.7.18
  nicotinate beta-D-ribonucleotide + ATP + H(+) = deamido-NAD(+) + diphosphate [RHEA:22860]
  Function: Catalyzes the reversible adenylation of nicotinate mononucleotide (NaMN) to nicotinic acid adenine dinucleotide (NaAD).

Sub-pathway: NAD(+) from deamido-NAD(+) (L-Gln route)
Step 1 of 1: Glutamine-dependent NAD(+) synthetase, gene nadE (XF_1961), UniProt Q9PC24, EC 6.3.5.1
  deamido-NAD(+) + L-glutamine + ATP + H2O = L-glutamate + AMP + diphosphate + NAD(+) + H(+) [RHEA:24384]
  Function: Catalyzes the ATP-dependent amidation of deamido-NAD to form NAD. Uses L-glutamine as a nitrogen source.
  Evidence for the pathway: by sequence model

Sub-pathway: quinolinate from iminoaspartate
Step 1 of 1: Quinolinate synthase, gene nadA (XF_1923), UniProt Q9PC58, EC 2.5.1.72
  iminosuccinate + dihydroxyacetone phosphate => quinolinate + phosphate + 2 H2O + H(+) [RHEA:25888]
  Cofactors: [4Fe-4S] cluster
  Location: Cytoplasm
  Function: Catalyzes the condensation of iminoaspartate with dihydroxyacetone phosphate to form quinolinate.
  Evidence for the pathway: by sequence model

Pathway: NAD(+) biosynthesis (cofactor biosynthesis) in Xylella fastidiosa (strain 9a5c).
